Pathway figure: NETosis activated by SARS-CoV-2
Paper: Oxidative Stress and Inflammation in COVID-19-Associated Sepsis: The Potential Role of Anti-Oxidant Therapy in Avoiding Disease Progression. Jesús Beltrán-García, et al. Antioxidants (Basel). 2020 Oct;9(10):936. PMC7599810, Figure 2

Caption: NETosis activated by SARS-CoV-2. SARS-CoV-2 and cytokines activate endothelial cells, which are able to produce adhesion molecules (e.g., P-SEL) and recruit neutrophils, which release NETs composed of nucleic acids, histones, and other proteins. NETs can bind to the SARS-CoV-2 present in the bloodstream and neutralize it. NETs can induce different immune cells to secrete IL-1β, which enhances NET formation in several diseases by providing positive feedback and accelerating thrombus formation. In addition, NADPH oxidase can produce ROS which activates NETosis. At the same time, the IL-6 receptor binds to IL-6, which enters the bloodstream and interacts with NETs. IL-1β is able to induce IL-6 expression which, in turn, is able to induce fibrinogen expression by increasing fibrin release. The virus’ endothelial damage can expose a tissue factor in activated endothelial cells capable of stimulating the coagulation pathway, which consists in fibrin deposition and blood clotting. At the same time, NETs also activate the coagulation contact pathway and bind activated platelets to contribute to amplify blood clotting. ACE2: angiotensin-converting enzyme 2; TNF: tumor necrosis factor; NET: neutrophil extracellular trap; IL-6R: Interleukin 6 receptor; P-SEL: P-Selectin. This figure is adapted from the work of Merad et al. [].
